AMP biosynthesis via salvage pathway in Debaryomyces hansenii (strain ATCC 36239 / CBS 767 / BCRC 21394 / JCM 1990 / NBRC 0083 / IGC 2968) (Yeast) (Torulaspora hansenii)

Class: Purine metabolism

Sub-pathway: AMP from adenine
Step 1 of 1: Adenine phosphoribosyltransferase, gene APT1 (DEHA2A01650g), UniProt Q6BZF9, EC 2.4.2.7
  AMP + diphosphate = 5-phospho-alpha-D-ribose 1-diphosphate + adenine [RHEA:16609]
  Cofactors: Mg(2+)
  Location: Cytoplasm. Nucleus
